MNXR197046: reaction in the MetaNetX namespace

Reaction: 6-deoxycathasterone + Acceptor = a reduced two electron carrier + (22S,24R)-22-hydroxy-5alpha-ergostan-3-one
Not balanced or not checked.
Compounds:
- 6-deoxycathasterone (MNXM1371645; chebi:20714), C28H50O2, charge 0, SMILES CC(C)[C@H](C)C[C@H](O)[C@@H](C)[C@H]1CC[C@H]2[C@@H]3CC[C@H]4C[C@@H](O)CC[C@]4(C)[C@H]3CC[C@]12C
- Acceptor (MNXM8975; keggC:C00028)
- a reduced two electron carrier (MNXM36; metacycM:Donor-H2), H4*, charge 0, SMILES [H][*]([H])([H])[H]
- (22S,24R)-22-hydroxy-5alpha-ergostan-3-one (MNXM730419; chebi:59411), C28H48O2, charge 0, SMILES CC(C)[C@H](C)C[C@H](O)[C@@H](C)[C@H]1CC[C@H]2[C@@H]3CC[C@H]4CC(=O)CC[C@]4(C)[C@H]3CC[C@]12C

The same reaction in each source database:
- ModelSEED rxn43796: 6-Deoxocathasterone + Acceptor = 22alpha-Hydroxy-5alpha-campestan-3-one + Donor-H2
